A KEGG ortholog group

[Reactions catalysed]
  2-Phosphinomethylmalate <=> 3-Phosphinomethylmalate (R11408)

[Pathways]
  Phosphonate and phosphinate metabolism (map00440)
  Biosynthesis of secondary metabolites (map01110)

[Functional classification]
  Enzymes > 4. Lyases > 4.2  Carbon-oxygen lyases > 4.2.1  Hydro-lyases > 4.2.1.166  this ortholog

This ortholog is phosphinomethylmalate isomerase.
KEGG ortholog K20930
Symbol: pmi
EC: 4.2.1.166

[Cross-references]
  COG: COG0065 COG1048

[References]
  Heinzelmann E et al. The phosphinomethylmalate isomerase gene pmi, encoding an aconitase-like enzyme, is involved in the synthesis of phosphinothricin tripeptide in Streptomyces viridochromogenes. Appl Environ Microbiol 67:3603-9 (2001) doi:10.1128/AEM.67.8.3603-3609.2001
